IL-10 Anti-inflammatory Signaling Pathway is enriched for putative differentially expressed genes (Progressors vs NonProgressors Enrichment False Discovery Rate adjusted P-value = 0.0287) Figure is a stylized representation of the Biocarta pathway
IL-10 and integrin signaling pathways are associated with head and neck cancer progression. Sophia Bornstein, et al. BMC Genomics. 2016;17:38. PMC4706689, F2

The IL-10 Anti-inflammatory Signaling Pathway is enriched for putative differentially expressed genes (Progressors vs NonProgressors Enrichment False Discovery Rate adjusted P-value = 0.0287) Figure is a stylized representation of the Biocarta pathway. Note the following synonyms: JAK: JAK1, HO-1: HMOX1, IL-1: IL1A. Also note that STAT4 is also a CTCF binding site

Text mining of the figure suggests these Homo sapiens genes: IL10RA, TNF, STAT5B, STAT4, BLVRA, BLVRB
